Malonate Degradation (MetaCyc pathway class)

ModelSEED biochemistry holds 9 reactions in this class.

Broader classes: Carboxylate Degradation; Degradation/Utilization/Assimilation

Pathways whose reactions all fall in this class (2):
- malonate degradation I (biotin-independent) (4 reactions)
- malonate degradation II (biotin-dependent) (6 reactions)